Reaction: 6-alpha-D--1-4-alpha-D-Glucano--Glucan = 1-4-alpha-D-Glucan
Not balanced or not checked.
Compounds:
- 6-alpha-D--1-4-alpha-D-Glucano--Glucan (MNXM488876; seedM:cpd22197), C24H42O21, charge 0, SMILES OC[C@@H]1O[C@@H](OC[C@@H]2O[C@@H](O[C@@H]3[C@@H](O)[C@H](O)[C@H](O)O[C@H]3CO)[C@@H](O)[C@H](O)[C@H]2O[C@@H]2O[C@@H](CO)[C@H](O)[C@@H](O)[C@@H]2O)[C@@H](O)[C@H](O)[C@H]1O
- 1-4-alpha-D-Glucan (MNXM733516; seedM:cpd21754), C24H40O21*2, charge 0, SMILES [*]O[C@H]1O[C@H](CO)[C@@H](O[C@H]2O[C@H](CO)[C@@H](O[C@H]3O[C@H](CO)[C@@H](O[C@H]4O[C@H](CO)[C@@H](O[*])[C@H](O)[C@H]4O)[C@H](O)[C@H]3O)[C@H](O)[C@H]2O)[C@H](O)[C@H]1O

The same reaction in each source database:
- ModelSEED: 2 H+ + 1-4-alpha-D-Glucan = 6-alpha-D--1-4-alpha-D-Glucano--Glucan

Names: GLYCOGEN-BRANCH-RXN.d; 1,4-alpha-glucan branching enzyme
EC numbers: 2.4.1.18 (1,4-alpha-glucan branching enzyme)
Source identifiers: ModelSEED rxn27910
MetaNetX MNXR178154
